Psmd2: innate immunity interactions
Curated in InnateDB. Organism: Mus musculus.

- Eed physically associates with Psmd2 (physical association). coimmunoprecipitation, stem cell, embryo, PMID 24457600